Caption: Lipid and lipoprotein metabolism. This figure gives a simplified impression of the metabolism of apoB-containing lipoproteins, which can be characterized by exogenous and endogenous pathways. Exogenous pathway: Dietary cholesterol and fatty acids (FA) are, with the help of bile acids, made available for uptake by epithelial cells of the small intestine. Here, these lipids are packaged in chylomicrons (CM), which are subsequently secreted into the lymph from where they reach the blood circulation via the thoracic duct. In the vasculature of peripheral tissues such as the heart, skeletal muscle and adipose tissue, lipoprotein lipase (LPL) catalyzes the lipolysis of triglycerides in CM, which allows for the uptake of FA by parenchymal cells. The resulting smaller so-called CM remnant particles are subsequently taken up by lipoprotein receptors such as LDLR (low-density lipoprotein receptor). Endogenous pathway: Dependent on the metabolic conditions, the liver can synthesize very-low-density lipoproteins (VLDL) to maintain overall lipid and energy homeostasis. After secretion into the systemic blood circulation, VLDL undergo the same metabolization as described for CM, which, in this case, renders smaller intermediate-density lipoproteins (IDL) and low-density lipoproteins (LDL) that are primarily taken up by the liver.
Paper: Modulation of Bile Acid Metabolism to Improve Plasma Lipid and Lipoprotein Profiles. Boyan Zhang, et al. J Clin Med. 2022 Jan;11(1):4. PMC8745251, F3
Pathway figure: Bile Acid Metabolism to Improve Plasma Lipid and Lipoprotein Profiles
